Pathway figure: Spectrum of STAT functions in mammary gland development
Paper: The spectrum of STAT functions in mammary gland development. Katherine Hughes, et al. JAKSTAT. 2012 Jul 1;1(3):151-158. PMC3670238, F1
Candidate Homo sapiens genes, from OCR of the figure and alias matching: PRL, LIF, IL13RA1, PRLR, LIFR, TYK2, JAK2, JAK1, SOCS1, SOCS3, PIAS1, PIAS3, IGFBP5, GATA3, SOCS2, PIK3R1, SLPI, CD14, LRG1

Caption: Figure 1. Cytokine signaling through the JAK-STAT pathway. Signaling components for STAT3, STAT5 and STAT6 that are utilized in mammary gland in response to IL-4/IL-13, prolactin and LIF. A subset of target genes for each of these STATs, at specific times in the developmental cycle, are indicated in the boxes. Socs proteins, which are direct transcriptional targets of STATs, are negative regulators of STATs, providing an exquisite level of regulation of STAT signaling. For a discussion of Socs proteins in mammary gland development, see Watson and Neoh. The phenotype of mice with deletions of selected STAT target genes is beyond the scope of this review, but is discussed elsewhere in the case of GATA3, and whey acidic protein. For a discussion of the involution phenotype of selected transgenic mice, see Radisky and Hartmann.
